MNXR110675: 9'-cis-neoxanthin:9-cis-epoxycarotenoid dioxygenase

Reaction: (3S,5R,6R)-3,5-dihydroxy-6,7-didehydro-5,6-dihydro-12'-apo-beta-caroten-12'-al + 2-cis,4-trans-xanthoxin = 9'-cis-neoxanthin + O2
Mass and charge balanced.
EC numbers: 1.13.11.51 (9-cis-epoxycarotenoid dioxygenase)

The same reaction in each source database:
- KEGG R06952 (9'-cis-neoxanthin:9-cis-epoxycarotenoid dioxygenase): 9'-cis-Neoxanthin + Oxygen <=> Xanthoxin + C25-Allenic-apo-aldehyde
- MetaCyc RXN-698: 9'-cis-neoxanthin + dioxygen => 2-cis,4-trans-xanthoxin + (3S,5R,6R)-3,5-dihydroxy-6,7-didehydro-5,6-dihydro-12'-apo-beta-caroten-12'-al
- Rhea 19677: 9'-cis-neoxanthin + O2 = (3S,5R,6R)-3,5-dihydroxy-6,7-didehydro-5,6-dihydro-12'-apo-beta-caroten-12'-al + 2-cis,4-trans-xanthoxin
- ModelSEED rxn04761 (9'-cis-Neoxanthin:9-cis-epoxycarotenoid dioxygenase; 9-cis-epoxycarotenoid 11,12-dioxygenase; 9-cis-epoxycarotenoid dioxygenase; AtNCED3; NCED; PvNCED1; R06952; VP14; nine-cis-epoxycarotenoid dioxygenase): O2 + 9'-cis-Neoxanthin = Xanthoxin + C25-Allenic-apo-aldehyde
- ModelSEED rxn24215 (NCED; 9'-cis-Neoxanthin:9-cis-epoxycarotenoid dioxygenase; 9-cis-epoxycarotenoid 11,12-dioxygenase; 9-cis-epoxycarotenoid dioxygenase; AtNCED3; PvNCED1; RXN-698.d; VP14; nine-cis-epoxycarotenoid dioxygenase): O2 + 9'-cis-Neoxanthin = Xanthoxin + C25-Allenic-apo-aldehyde
